EC 4.1.2.44, benzoyl-CoA-dihydrodiol lyase (SABIO-RK enzyme)
Other names: BoxC; 2,3-dihydro-2,3-dihydroxybenzoyl-CoA 3,4-didehydroadipyl-CoA semialdehyde-lyase (formate-forming); 2,3-dihydro-2,3-dihydroxybenzoyl-CoA lyase/hydrolase (deformylating); dihydrodiol transforming enzyme; benzoyl-CoA oxidation component C
Class: Lyases > Carbon-carbon lyases > Aldehyde-lyases

Reactions measured:
- H2O + 2,3-Dihydro-2,3-dihydroxybenzoyl-CoA <-> Formate + 3,4-Dehydroadipyl-CoA semialdehyde